Text mining of the figure suggests these Homo sapiens genes: CCND1, CDH1, CXCL8, INS, MAP2K1, MYC, PDK1, PIK3R1, PTEN, JUN, MAP2, TP53

Caption: Ingenuity pathway analysis, IPA (© 2021-2021 QIAGEN) for visualization of direct and indirect relationship between miRNAs and their target genes within the thyroid signaling pathway. (A) Seven upregulated miRNAs are connected directly or indirectly to ten different molecules within the thyroid cancer signaling pathway. (B) Twenty five downregulated miRNAs are connected directly or indirectly to eighteen molecules within the thyroid cancer signaling pathway.
Paper: Differential Expression of Non-Coding RNA Signatures in Thyroid Cancer between Two Ethnic Groups. Kristiana Rood, et al. Curr Oncol. 2021 Oct;28(5):3610-3628. PMC8482137, F3
Pathway figure: Differential Expression of Non-Coding RNA Signatures in Thyroid Cancer between Two Ethnic Groups
